UDP-2,4-diacetamido-2,4,6-trideoxy-alpha-D-glucopyranose (cpd24246) in ModelSEED biochemistry

formula C19H28N4O16P2, charge -2, mass 632.0; SMILES CC(=O)N[C@H]1[C@@H](OP(=O)([O-])OP(=O)([O-])OC[C@H]2O[C@@H](n3ccc(=O)[nH]c3=O)[C@H](O)[C@@H]2O)O[C@H](C)[C@@H](NC(C)=O)[C@@H]1O; InChIKey KCAODEOZHCZEBC-TUHJILAWSA-L

Synonyms: UDP-N,N'-diacetylbacillosamine; UDP-N,N'-Diacetylbacillosamine

KEGG C20357; MetaCyc CPD-14248; ChEBI 67134

Formed in:
- Acetyl-CoA + UDP-4-amino-4,6-dideoxy-alpha-D-N-acetyl-D-glucosamine <=> CoA + H+ + UDP-2,4-diacetamido-2,4,6-trideoxy-alpha-D-glucopyranose (rxn23511, EC 2.3.1.-, 2.3.1.203)
- Acetyl-CoA + UDP-2-acetamido-4-amino-2,4,6-trideoxyglucose <=> CoA + H+ + UDP-2,4-diacetamido-2,4,6-trideoxy-alpha-D-glucopyranose (rxn40003, EC 2.3.1.203)
Consumed in:
- di-trans,poly-cis-Undecaprenyl phosphate + UDP-2,4-diacetamido-2,4,6-trideoxy-alpha-D-glucopyranose <=> UMP + N,N'-diacetylbacillosaminyl-alpha1-diphospho-di-trans,octa-cis-undecaprenol (rxn23517, EC 2.7.8.-)
- UDP-2,4-diacetamido-2,4,6-trideoxy-alpha-D-glucopyranose + tritrans,heptacis-Undecaprenyl phosphate <=> UMP + N,N'-diacetylbacillosaminyl-alpha1-diphospho-di-trans,octa-cis-undecaprenol (rxn40064, EC 2.7.8.36)
- H2O + UDP-2,4-diacetamido-2,4,6-trideoxy-alpha-D-glucopyranose => UDP + H+ + 2,4-diacetamido-2,4,6-trideoxy-D-mannopyranose (rxn40065, EC 3.2.1.184)